Organism: Mus musculus
Source: miRTarBase
Content: experimentally tested microRNA to target interactions; genes are those of the organism named

Weak evidence from HITS-CLIP聽, PMID 24038734 (1):
Hmox1

microRNA: hsa-miR-3179
